Malonyl-CoA biosynthesis in Roseobacter denitrificans (strain ATCC 33942 / OCh 114) (Erythrobacter sp. (strain OCh 114)) (Roseobacter denitrificans)

Class: Lipid metabolism

Sub-pathway: malonyl-CoA from acetyl-CoA
Step 1 of 1: Acetyl-coenzyme A carboxylase carboxyl transferase subunit alpha, gene accA (RD1_0998), UniProt Q16BI0, EC 2.1.3.15
  N(6)-carboxybiotinyl-L-lysyl-[protein] + acetyl-CoA = N(6)-biotinyl-L-lysyl-[protein] + malonyl-CoA [RHEA:54728]
  Location: Cytoplasm
  Evidence for the pathway: by sequence model
